2-O-sulfo-alpha,alpha-trehalose (cpd35272) in ModelSEED biochemistry

formula C12H21O14S, charge -1, mass 421.349; SMILES O=S(=O)([O-])O[C@H]1[C@@H](O[C@H]2O[C@H](CO)[C@@H](O)[C@H](O)[C@H]2O)O[C@H](CO)[C@@H](O)[C@@H]1O; InChIKey WVFKPISWLUJJIJ-LIZSDCNHSA-M

Synonyms: 2-O-sulfonato-alpha-D-glucopyranosyl alpha-D-glucopyranoside; alpha,alpha-trehalose-2-sulfate anion

MetaCyc CPD-16663; ChEBI 60091

Formed in:
- 3-phosphoadenylylsulfate + TRHL <=> Adenosine 3-5-bisphosphate + H+ + 2-O-sulfo-alpha,alpha-trehalose (rxn43470, EC 2.8.2.37)
Consumed in:
- Palmitoyl-CoA + 2-O-sulfo-alpha,alpha-trehalose <=> CoA + 2'-palmitoyl-2-O-sulfo-alpha,alpha-trehalose (rxn45951, EC 2.3.1.da)
- strcoa + 2-O-sulfo-alpha,alpha-trehalose <=> CoA + 2'-stearoyl-trehalose-2 sulfate (rxn48293)